BioModels MODEL8236520494: Yang2008_AAnetwork_PLT

Publication: PMID 18985027

This is the arachidonic acid metabolic network model for human platelet cells (PLT) described in the article:
Finding multiple target optimal intervention in disease-related molecular network.
Yang K, Bai H, Ouyang Q, Lai L, Tang C. Mol Syst Biol. 2008;4:228. Epub 2008 Nov 4.; PMID: 18985027 ,doi: 10.1038/msb.2008.60
Abstract:
Drugs against multiple targets may overcome the many limitations of single targets and achieve a more effective and safer control of the disease. Numerous high-throughput experiments have been performed in this emerging field. However, systematic identification of multiple drug targets and their best intervention requires knowledge of the underlying disease network and calls for innovative computational methods that exploit the network structure and dynamics. Here, we develop a robust computational algorithm for finding multiple target optimal intervention (MTOI) solutions in a disease network. MTOI identifies potential drug targets and suggests optimal combinations of the target intervention that best restore the network to a normal state, which can be customer designed. We applied MTOI to an inflammation-related network. The well-known side effects of the traditional non-steriodal anti-inflammatory drugs and the recently recalled Vioxx were correctly accounted for in our network model. A number of promising MTOI solutions were found to be both effective and safer.
The model is an updated version of the supplementary material of the article ( Supplementary Information 3 ). The only difference are the parameter names.
Originally created by libAntimony v1.3 (using libSBML 4.1.0-b1)

Compartments: compartment (size 1)

Species
- x1: initial 670
- x2: initial 0.001
- x3: initial 0.001
- x4: initial 0.001
- x5: initial 0.001
- x6: initial 0.001
- x7: initial 0.51

Reactions
1. R1: (nothing) => x1
   modifiers: x2, x4
   rate = KcatPLAl * conPLAl * linPLT * (1 + x2 / KI12HPETEplal) / (linPLT + KMPLAl * (1 + x1 / ksPLT + iPLA / kiPLA)) - Kcat12LOXl * con12LOXl * x1 * (1 + 0) / (x1 + KM12LOXl * (1 + x2 / ksPLT)) - KcatCOXl * conCOXl * x1 * (1 + 0) / (x1 + KMCOXl * (1 + x4 / ksPLT + iCOX1 / kiCOX1))
2. R2: (nothing) => x2
   modifiers: x1 (raises the rate), x3
   rate = Kcat12LOXl * con12LOXl * x1 * (1 + 0) / (x1 + KM12LOXl * (1 + x2 / ksPLT)) - KcatPHGPxl * conPHGPxl * x2 * (1 + 0) / (x2 + KMPHGPxl * (1 + x3 / ksPLT)) - 0.1 * x2
3. R3: (nothing) => x3
   modifier: x2 (raises the rate)
   rate = KcatPHGPxl * conPHGPxl * x2 * (1 + 0) / (x2 + KMPHGPxl * (1 + x3 / ksPLT)) - 0.1 * x3
4. R4: (nothing) => x4
   modifiers: x1 (raises the rate), x5, x7 (lowers the rate)
   rate = KcatCOXl * conCOXl * x1 * (1 + 0) / (x1 + KMCOXl * (1 + x4 / ksPLT + iCOX1 / kiCOX1)) - KcatTXASl * x7 * x4 * (1 + 0) / (x4 + KMTXASl * (1 + x5 / ksPLT))
5. R5: (nothing) => x5
   modifiers: x4 (raises the rate), x7 (raises the rate)
   rate = KcatTXASl * x7 * x4 * (1 + 0) / (x4 + KMTXASl * (1 + x5 / ksPLT)) - kdTXAl * x5
6. R6: (nothing) => x6
   modifier: x5 (raises the rate)
   rate = kdTXAl * x5 - kdTXBl * x6
7. R7: (nothing) => x7
   modifier: x4
   rate = (-kiPGHtxasl) * x4 * x7

Parameters
iPLA = 0; kiPLA = 1; iCOX1 = 0; kiCOX1 = 1; linPLT = 1; conPLAl = 0.19; con12LOXl = 0.82; conPHGPxl = 0.0022; conCOXl = 0.19; KMPLAl = 2600; KcatPLAl = 3600; KM12LOXl = 8
Kcat12LOXl = 840; KMPHGPxl = 0.83; KcatPHGPxl = 550; KMCOXl = 4.5; KcatCOXl = 6000; KMTXASl = 4; KcatTXASl = 1599; kdTXAl = 2.5; kdTXBl = 6.9e-05; kiPGHtxasl = 0.025; KI12HPETEplal = 310; ksPLT = 500